Kinetic measurements of one enzymatic reaction
Homo sapiens: 1-acylglycerol-3-phosphate O-acyltransferase (EC 2.3.1.51), LCLAT1 (Q6UWP7). Source: The microsomal cardiolipin remodeling enzyme acyl-CoA lysocardiolipin acyltransferase is an acyltransferase of multiple anionic lysophospholipids (PMID 19075029).
  forward direction; recombinant; pH 7.5, 22 °C; Vmax/Km(Arachidonyl-CoA) 1.38 l g^-1 s^-1, Km(Arachidonyl-CoA) 3.9e-05 M, concentration(1-Palmitoyl-2-lysophosphatidylinositol) 0.0002 M, concentration(unknown compound) 0.05 mg/ml, Vmax 5.383e-05 mol s^-1 g^-1

Reaction: Arachidonyl-CoA + 1-Palmitoyl-2-lysophosphatidylinositol <-> Coenzyme A + 1-Palmitoyl-2-arachidonoyl phosphatidylinositol (SABIO-RK)